# CIC (capicua transcriptional repressor)

Organism: Homo sapiens
Source: CollecTRI
Content: signed transcription factor to target gene interactions collected from curated and text-mined resources

Activated targets (1):
- ETV5 (ETS variant transcription factor 5): ExTRI, NTNU curated; PMID 16717057

Repressed targets (1):
- CCNE1 (cyclin E1): ExTRI, NTNU curated; PMID 23429853

Targets with no sign in the literature, counted as activated by default (1):
- RASA1 (RAS p21 protein activator 1): ExTRI; PMID 22318229
